Reaction: NAD+ + 3-Chloro-cis-1,2-dihydroxycyclohexa-3,5-diene <-> NADH + H+ + 3-Chlorocatechol (SABIO-RK)
Pathways: Aminobenzoate degradation; Chlorocyclohexane and chlorobenzene degradation; Degradation of aromatic compounds; Microbial metabolism in diverse environments
KEGG Reaction: R06857